A KEGG ortholog group

Pathways
Toll-like receptor signaling pathway (map04620)

Diseases
Systemic lupus erythematosus (H00080)
Rheumatoid arthritis (H00630)
Inflammatory bowel disease (IBD) (H01227)

Functional classification
KEGG Orthology (KO) > Brite Hierarchies > Protein families: genetic information processing > Transcription factors
Transcription factors > Eukaryotic type > Helix-turn-helix > Tryptophan clusters interferon-regulating factors

This ortholog is interferon regulatory factor 5.
KEGG ortholog K09446
Symbol: IRF5

Genes in model organisms
Homo sapiens (human): IRF5
Mus musculus (house mouse): Irf5
Rattus norvegicus (rat): Irf5
Danio rerio (zebrafish): irf5

References
Schoenemeyer A et al. The interferon regulatory factor, IRF5, is a central mediator of toll-like receptor 7 signaling. J Biol Chem 280:17005-12 (2005) doi:10.1074/jbc.M412584200
